park7 (ZFIN:ZDB-GENE-041010-5)
GO-CAM causal activity model. Organism: Danio rerio.

Annotated activities:
- park7 acts causally upstream of or within response to oxidative stress [mutant phenotype: PMID 19243613]